Diverse range of possible modulatory effects of the heme catabolites generated by the enzyme activity of HO-1 in the TME
The Diverse Roles of Heme Oxygenase-1 in Tumor Progression. Kim Ngan Luu Hoang, et al. Front Immunol. 2021;12:658315. PMC8044534, F3

The diverse range of possible modulatory effects of the heme catabolites generated by the enzyme activity of HO-1 in the TME. This figure summarizes the possible modulatory effects of the heme catabolites in the TME. However, the relative utilization and biological importance of each pathway in disease progression or control is TME-dependent and key observations relating to these pathways are discussed within the text. CO and biliverdin/bilirubin mediate their anti-apoptotic effects via the modulation of signal transduction, and the inhibition of K+ influx. Their antioxidant effects are mediated via the inhibition of iNOS. Both CO and biliverdin/bilirubin inhibit the activity of pro-inflammatory cytokines, the NF-κB pathway and increase production of IL-10, and CO also activates sGC. CO induces the maturation of tolerogenic DCs and inhibits the activity and proliferation of CD8+ T-cells, while bilirubin inhibits the activation of CD4+ T-cells. Ferrous iron [Fe (II)] enacts antioxidant effects via ferritin, however, an imbalance between ROS levels and iron overload can lead to lipid oxidation and ferroptosis.
